Classification pathway for primary lymphedema
Lymph vessels: the forgotten second circulation in health and disease. Lukasz A. Adamczyk, et al. Virchows Arch. 2016;469:3-17. PMC4923112, F3

Classification pathway for primary lymphedema. The pathway provides an overview over the different primary lymphedemas, clinical features and causal genes. Fh = family history. Adapted with permission from Clinical Genetics 2013;84:303–314

Text mining of the figure suggests these Homo sapiens genes: AKT1, MTOR, RASA1, CCBE1, FOXC2, GJC2, FH, FLT4, KIF11, VEGFC, GATA2
